resveratrol degradation (MetaCyc pathway)

1 reaction in ModelSEED biochemistry, ordered through shared intermediates.

1. O2 + Resveratrol => p-Hydroxybenzaldehyde + Protocatechualdehyde
  RXN-11899.c, rxn22221; EC 1.13.11.-

Classes: Phenylpropanoid Derivative Degradation; Phenolic Compound Degradation; Secondary Metabolite Degradation; Aromatic Compound Degradation; Degradation/Utilization/Assimilation